# Asperlicin E
KEGG compound C21148

## Properties
Formula: C25H18N4O3
Exact mass: 422.1379
Mol weight: 422.43

## Reactions
Asperlicin C + NADH + H+ + Oxygen <=> Asperlicin E + NAD+ + H2O (R11156, EC 1.14.13.216)
Asperlicin C + NADPH + H+ + Oxygen <=> Asperlicin E + NADP+ + H2O (R11157, EC 1.14.13.216)

## Cross-references
CAS: 93413-05-9
PubChem: 313046628
